4-hydroxybenzoate biosynthesis IV (plants)

Source: MetaCyc pathway diagram

Identifier: PWY-6431

Processes:
1. H2O + 4-coumarate => 4-hydroxybenzaldehyde + acetate
   catalysed by: 4-hydroxybenzaldehyde synthase (needs or is activated by L-dithiothreitol); 4-hydrobenzaldehyde synthase (inhibited by L-ascorbate)
2. NAD+ + 4-hydroxybenzaldehyde + H2O => NADH + 2 H+ + 4-hydroxybenzoate
   catalysed by: 4-hydroxybenzaldehyde dehydrogenase; 4-hydroxybenzoate dehydrogenase
